MNXR136399: decaprenyl-diphosphatase

Reaction: di-trans,poly-cis-decaprenyl diphosphate + H2O = (E,E,E,E,E,E,E,Z,Z) decaprenyl phosphate + phosphate
Not balanced or not checked.

The same reaction in each source database:
- ModelSEED rxn10783 (decaprenyl-diphosphatase; DCPDP): H2O + all trans Decaprenyl diphosphate = Phosphate + H+ + (E,E,E,E,E,E,E,Z,Z) decaprenyl phosphate
